Pathway figure: Proposed model of mode of action of M
Paper: The PGRS Domain of Mycobacterium tuberculosis PE_PGRS Protein Rv0297 Is Involved in Endoplasmic Reticulum Stress-Mediated Apoptosis through Toll-Like Receptor 4. Sonam Grover, et al. mBio. 2018 May-Jun;9(3):e01017-18. PMC6016250, F8

Caption: Proposed model of mode of action of M. tuberculosis Rv0297PGRS domain. Expression of the PGRS domain of Rv0297 in human cells leads to its ER localization, which results in the expression of proteins involved in the unfolded protein response (UPR) pathway, i.e., GRP94, GRP78, and ER stress markers, i.e., CHOP and ATF4. Induction of ER stress is followed by disruption of intracellular Ca2+ homeostasis and increased NO and ROS production. These ER stress responses result in apoptosis of macrophage cells, which may lead to dissemination of infection from lung granulomas.
